thiol S-methyltransferase
EC 2.1.1.9
Class: Transferases > Transferring one-carbon groups > Methyltransferases
Systematic name: S-adenosyl-L-methionine:thiol S-methyltransferase
Also called: S-methyltransferase; thiol methyltransferase; TMT

[Reaction]
  S-adenosyl-L-methionine + a thiol = S-adenosyl-L-homocysteine + a methyl thioether

[Reactions in KEGG]
  L-Selenocysteine + S-Adenosyl-L-methionine <=> Se-Methyl-L-selenocysteine + S-Adenosyl-L-homocysteine (R04931)
  Thiol + S-Adenosyl-L-methionine <=> Methyl thioether + S-Adenosyl-L-homocysteine (R01235)

[Substrates]
  S-adenosyl-L-methionine; thiol

[Products]
  S-adenosyl-L-homocysteine; methyl thioether

[Comment]
  H2S and a variety of alkyl, aryl and heterocyclic thiols and hydroxy thiols can act as acceptors.

[Orthologs]
  thiol S-methyltransferase (METTL7, TMT1, K28672): human TMT1B, TMT1A

[History]
  EC 2.1.1.9 created 1965

[References]
  Borchardt RT and Cheng CF. Purification and characterization of rat liver microsomal thiol methyltransferase. Biochim Biophys Acta 522:340-53 (1978) PMID:623768
  Bremer J and Greenberg DM. Enzymic methylation of foreign sulfhydryl compounds. Biochim Biophys Acta 46:217-224 (1961)
  Weisiger RA and Jakoby WB. Thiol S-methyltransferase from rat liver. Arch Biochem Biophys 196:631-7 (1979) PMID:485170
